MNXR147522: sterol esterase

Reaction: a sterol ester + H2O = a fatty acid + a sterol
Not balanced or not checked.
Compounds:
- a sterol ester (MNXM738601; chebi:35915), C20H30O2*2, charge 0, SMILES [*]C(=O)OC1CCC2(C)C(CCC3C4CCC([*])C4(C)CCC32)C1
- H2O (WATER; mnx:WATER), H2O, charge 0, SMILES [H]O[H]
- a fatty acid (MNXM739618; metacycM:Fatty-Acids), CO2*, charge -1, SMILES [*]C(=O)[O-]
- a sterol (MNXM740643; chebi:15889), C19H31O*, charge 0, SMILES [*]C1CCC2C3CCC4CC(O)CCC4(C)C3CCC12C
EC numbers: 3.1.1.13 (sterol esterase)

The same reaction in each source database:
- MetaCyc STEROL-ESTERASE-RXN: H2O + a steryl-ester => a fatty acid + a sterol + H+
